Data on one enzyme class from the literature (BRENDA)
Reaction: 4 Mn2+ + 2 O2 + 4 H2O = 4 MnIVO2 + 8 H+
Natural substrates and products in Bacillus pumilus: Mn2+ + O2 + H2O -> MnO2+ + H+ [Su 2013]
Metals and ions in Bacillus pumilus: Cu2+ (the enzyme contains approximately 3.5 copper atoms per molecule. 0.8 mM CuCl2 is used in assay conditions) [Su 2013]
Inhibitors (-) in Bacillus pumilus: Ba2+ (1.17% residual activity at 1.0 mM) [Su 2013]; Ca2+ (0.83% residual activity at 1.0 mM) [Su 2013]; dithiothreitol (54.75% residual activity at 1.0 mM) [Su 2013]; EDTA (2.36% residual activity at 1.0 mM) [Su 2013]; Guanidine-HCl (87.3% residual activity at 0.1 mM) [Su 2013]; Hg2+ (0.77% residual activity at 1.0 mM) [Su 2013]; Mg2+ (0.85% residual activity at 1.0 mM) [Su 2013]; Ni2+ (0.76% residual activity at 1.0 mM) [Su 2013]; o-phenanthroline (2.71% residual activity at 0.1 mM) [Su 2013]; SDS (38.78% residual activity at 1% (w/v)) [Su 2013]; Sr2+ (1.39% residual activity at 1.0 mM) [Su 2013]; Zn2+ (0.46% residual activity at 1.0 mM) [Su 2013]
KM in Bacillus pumilus: 14.85 mM for Mn2+ (at pH 8.0 and 37°C) [Su 2013]
kcat in Bacillus pumilus: 0.32 s-1 for Mn2+ (at pH 8.0 and 37°C) [Su 2013]
Subunits in Bacillus pumilus: x * 60000, SDS-PAGE [Su 2013]
pH optimum in Bacillus pumilus: 8 [Su 2013]
Temperature optimum in Bacillus pumilus: 53 °C [Su 2013]
Temperature range in Bacillus pumilus: 45-60 °C (more than 60% activity between 45 and 60°C) [Su 2013]
pH stability in Bacillus pumilus: 8.6-9.5 (the enzyme remains stable after 24 h at pH 8.6-9.5 and shows about 50% residual activity after 24 h at pH 8.2) [Su 2013]
Cloning in Bacillus pumilus: expressed in Escherichia coli strain M15 [Su 2013]
Purification in Bacillus pumilus: Ni-NTA agarose column chromatography [Su 2013]
Natural substrates and products in Bacillus sp. PL-12: Mn2+ + O2 + H+ -> Mn3+ + H2O [Dick 2008, BRENDA reference 742296]; Mn3+ + O2 + H2O -> MnIVO2 + H+ [Dick 2008, BRENDA reference 742296]; Mn2+ + O2 + H2O -> MnO2+ + H+ [BRENDA reference 742296, Romano 2017]
Substrates and products in Bacillus sp. PL-12: Fe2+ + O2 + H+ -> Fe3+ + H2O (low activity) [Butterfield 2017]; Mn2+ + O2 + H+ -> Mn3+ + H2O (best substrate) [Butterfield 2017]; Mn3+ + O2 + H2O -> MnIVO2 + H+ [Butterfield 2017]
Cofactors in Bacillus sp. PL-12: heme [Butterfield 2017]
Metals and ions in Bacillus sp. PL-12: Cu2+ (contains copper) [Butterfield 2017]; Cu2+ (a multicopper oxidase) [Romano 2017]
Source tissue in Bacillus sp. PL-12: spore [Dick 2008, Butterfield 2017]
Subunits in Bacillus sp. PL-12: x * 138000, SDS-PAGE [Dick 2008]; x * 230000, SDS-PAGE [BRENDA reference 742296]
Molecular weight in Bacillus sp. PL-12: 211216 Da (electrospray ionization mass spectrometry) [Romano 2017]; 230000 Da (gel filtration) [Romano 2017]
Cloning in Bacillus sp. PL-12: expressed in Escherichia coli [BRENDA reference 742296]; expressed in Escherichia coli BL21(DE3) cells [Romano 2017]
Purification in Bacillus sp. PL-12: phenyl Sepharose 6 column chromatography, HiTrap Q column chromatography, and Strep-Tactin column chromatography [Romano 2017]
Natural substrates and products in Bacillus sp. (in: Bacteria): Mn2+ + O2 + H+ -> Mn3+ + H2O [Butterfield 2015, Tao 2015]; Mn2+ + O2 + H2O -> MnO2+ + H+ [Butterfield 2015, Tao 2015]; Mn3+ + O2 + H2O -> MnIVO2 + H+ [Butterfield 2015, Tao 2015]
Cofactors in Bacillus sp. (in: Bacteria): heme [Butterfield 2015]
Metals and ions in Bacillus sp. (in: Bacteria): Cu2+ (a multicopper oxidase) [Francis 2002, Tao 2015]; Cu2+ (contains 4 copper ions) [Butterfield 2015]
Localisation in Bacillus sp. (in: Bacteria): exosporium [Francis 2002]
Source tissue in Bacillus sp. (in: Bacteria): spore [Francis 2002]
Subunits in Bacillus sp. (in: Bacteria): x * 138000, SDS-PAGE [Francis 2002]
Cloning in Bacillus sp. (in: Bacteria): expressed in Escherichia coli BL21(DE3) cells [Francis 2002, Tao 2015]
Purification in Bacillus sp. (in: Bacteria): Strep-tactincolumn chromatography [Tao 2015]
Natural substrates and products in Bacillus sp. MB-7 / Bacillus sp. SG-1: Mn2+ + O2 + H+ -> Mn3+ + H2O [Dick 2008]; Mn3+ + O2 + H2O -> MnIVO2 + H+ [Dick 2008]
Source tissue in Bacillus sp. MB-7 / Bacillus sp. SG-1: spore [Dick 2008]
Subunits in Bacillus sp. MB-7 / Bacillus sp. SG-1: x * 138000, SDS-PAGE [Dick 2008]
Natural substrates and products in Pedomicrobium sp. ACM 3067: Mn2+ + O2 + H+ -> Mn3+ + H2O [Ridge 2007]; Mn2+ + O2 + H2O -> MnO2+ + H+ [Ridge 2007]; Mn3+ + O2 + H2O -> MnIVO2 + H+ [Ridge 2007]
Metals and ions in Pedomicrobium sp. ACM 3067: Cu2+ (a multicopper oxidase) [Ridge 2007]
Cloning in Pedomicrobium sp. ACM 3067: expressed in Escherichia coli JM109 cells [Ridge 2007]
Natural substrates and products in Bacillus sp. HM06-02: Mn2+ + O2 + H+ -> Mn3+ + H2O [Mayhew 2008]; Mn3+ + O2 + H2O -> MnIVO2 + H+ [Mayhew 2008]
Metals and ions in Bacillus sp. HM06-02: Cu2+ (a multicopper oxidase) [Mayhew 2008]
Natural substrates and products in Pseudomonas putida: Mn2+ + O2 + H2O -> MnO2+ + H+ [Geszvain 2013]
Metals and ions in Pseudomonas putida: Cu2+ (contains copper) [Geszvain 2013]
Natural substrates and products in Pseudomonas putida GB-1: Mn2+ + O2 + H2O -> MnO2+ + H+ [Geszvain 2013]
Natural substrates and products in Bacillus pumilus WH4: Mn2+ + O2 + H2O -> MnO2+ + H+ [Su 2013]

Enzyme: EC 1.16.3.3: manganese oxidase.
Synonyms: CotA, manganese(II) oxidase, manganese-oxidase, Mn oxidase, Mn(II) oxidase, Mn(II)-oxidizing enzyme, Mnx, mnxDEFG, MnxEFG, mnxG, mofA, moxA
BRENDA pathways: non-pathway related
KEGG pathways: Porphyrin metabolism
MetaCyc pathways: manganese oxidation I; manganese oxidation II
Protein in Bacillus pumilus: cotA (I3XLC2) [Su 2013]
Names used in Bacillus pumilus: CotA [Su 2013]; manganese-oxidase [Su 2013]; Mn(II) oxidase [Su 2013]
Protein in Bacillus sp. PL-12: studied in [Dick 2008, BRENDA reference 742296, Butterfield 2017]; mnxG (Q93F68) [Romano 2017]
Names used in Bacillus sp. PL-12: manganese(II) oxidase [Dick 2008]; mnxG [Dick 2008, Butterfield 2017]; MnxEFG [BRENDA reference 742296]; Mn oxidase [Butterfield 2017]; Mnx [Butterfield 2017]; Mnx (the active manganese oxidase in Bacillus sp. PL-12 is a complex composed of a multicopper oxidase, MnxG, and two accessory proteins, MnxE and MnxF) [Romano 2017]; mnxDEFG [Romano 2017]
Protein in Bacillus sp. (in: Bacteria): studied in [Francis 2002, Butterfield 2015, Tao 2015]
Names used in Bacillus sp. (in: Bacteria): mnxG [Francis 2002, Butterfield 2015, Tao 2015]
Protein in Bacillus sp. MB-7 / Bacillus sp. SG-1: studied in [Dick 2008]
Names used in Bacillus sp. MB-7 / Bacillus sp. SG-1: manganese(II) oxidase [Dick 2008]; mnxG [Dick 2008]
Protein in Pedomicrobium sp. ACM 3067: moxA (Q2WCM0) [Ridge 2007]
Names used in Pedomicrobium sp. ACM 3067: moxA [Ridge 2007]
Protein in Bacillus sp. HM06-02: mnxG (A7LCR6) [Mayhew 2008]
Names used in Bacillus sp. HM06-02: Mn(II)-oxidizing enzyme [Mayhew 2008]; mnxG [Mayhew 2008]
Protein in Pseudomonas putida: studied in [Geszvain 2013]
Names used in Pseudomonas putida: Mn(II) oxidase [Geszvain 2013]
Protein in Pseudomonas putida GB-1: studied in [Geszvain 2013]
Protein in Bacillus pumilus WH4: cotA (I3XLC2) [Su 2013]
Protein in Bacillus sp. (in: Bacteria) SG-1: studied in [Francis 2002]

References:
[Dick 2008] Dick, G.J.; Torpey, J.W.; Beveridge, T.J.; Tebo, B.M. Direct identification of a bacterial manganese(II) oxidase, the multicopper oxidase MnxG, from spores of several different marine Bacillus species (2008), Appl. Environ. Microbiol., 74, 1527-1534 .
[Mayhew 2008] Mayhew, L.E.; Swanner, E.D.; Martin, A.P.; Templeton, A.S. Phylogenetic Relationships and Functional Genes Distribution of a gene (mnxG) encoding a putative manganese-oxidizing enzyme in Bacillus species (2008), Appl. Environ. Microbiol., 74, 7265-7271 .
[Geszvain 2013] Geszvain, K.; McCarthy, J.K.; Tebo, B.M. Elimination of manganese(II,III) oxidation in Pseudomonas putida GB-1 by a double knockout of two putative multicopper oxidase genes (2013), Appl. Environ. Microbiol., 79, 357-366 .
[Francis 2002] Francis, C.A.; Casciotti, K.L.; Tebo, B.M. Localization of Mn(II)-oxidizing activity and the putative multicopper oxidase, MnxG, to the exosporium of the marine Bacillus sp. strain SG-1 (2002), Arch. Microbiol., 178, 450-456 .
[Butterfield 2015] Butterfield, C.N.; Tao, L.; Chacon, K.N.; Spiro, T.G.; Blackburn, N.J.; Casey, W.H.; Britt, R.D.; Tebo, B.M. Multicopper manganese oxidase accessory proteins bind Cu and heme (2015), Biochim. Biophys. Acta, 1854, 1853-1859 .
[BRENDA reference 742296] BRENDA reference 742296 
[Ridge 2007] Ridge, J.P.; Lin, M.; Larsen, E.I.; Fegan, M.; McEwan, A.G.; Sly, L.I. A multicopper oxidase is essential for manganese oxidation and laccase-like activity in Pedomicrobium sp. ACM 3067 (2007), Environ. Microbiol., 9, 944-953 .
[Tao 2015] Tao, L.; Stich, T.A.; Butterfield, C.N.; Romano, C.A.; Spiro, T.G.; Tebo, B.M.; Casey, W.H.; Britt, R.D. Mn(II) binding and subsequent oxidation by the multicopper oxidase MnxG investigated by electron paramagnetic resonance spectroscopy (2015), J. Am. Chem. Soc., 137, 10563-10575 .
[Butterfield 2017] Butterfield, C.N.; Tebo, B.M. Substrate specificity and copper loading of the manganese-oxidizing multicopper oxidase Mnx from Bacillus sp. PL-12 (2017), Metallomics, 9, 183-191 .
[Romano 2017] Romano, C.A.; Zhou, M.; Song, Y.; Wysocki, V.H.; Dohnalkova, A.C.; Kovarik, L.; Pasa-Tolic, L.; Tebo, B.M. Biogenic manganese oxide nanoparticle formation by a multimeric multicopper oxidase Mnx (2017), Nat. Commun., 8, 746 .
[Su 2013] Su, J.; Bao, P.; Bai, T.; Deng, L.; Wu, H.; Liu, F.; He, J. CotA, a multicopper oxidase from Bacillus pumilus WH4, exhibits manganese-oxidase activity (2013), PLoS ONE, 8, e60573 .